Drug ADME

Organism: Homo sapiens
Source: Reactome R-HSA-9748784; GO: xenobiotic metabolic process (GO:0006805)

Pharmacokinetics (PK) is a branch of pharmacology dedicated to determining the chemical fate of substances in living organisms, from administration to elimination from the body. PK can be described as how an organism affects a drug, whereas pharmacodynamics (PD) is the study of how a drug affects the organism. Both PK and PD are described for each drug annotated in the Drug Absorption, Distribution, Metabolism and Excretion (ADME) pathways. For example, although paracetamol ADME (PK) is described in this section, the pharmacological inhibition (PD) of its targets (PTGS1 and PTGS2) is described in the relevant pathway where these enzymes perform their physiological duties. A connection is made between the two pathways to link PK and PD annotations.
The disposition of a pharmaceutical compound within an organism can be described by four main stages; absorption, distribution, metabolism, and excretion, abbreviated to ADME (Pallasch 1988, Ruiz-Garcia et al. 2008, Currie 2018). Sometimes, separate steps can be tacked on to ADME depending on what is being described. For example, where a drug is released from a pharmaceutical formulation, liberation (L) is added to ADME (LADME) or where the toxicity of a compound is described, T is added (ADMET).
ADME of various drugs is annotated in this section.
Evidence (PubMed): 17630642, 29724803, 3046441

Contains the pathways:
- Abacavir ADME
- Aspirin ADME
- Ribavirin ADME
- Azathioprine ADME
- Atorvastatin ADME
- Ciprofloxacin ADME
- APAP ADME
- Prednisone ADME

Members (sub-pathways included) (110): ABCB1, ABCC1, ABCC2, ABCC3, ABCC4, ABCC5, ABCG2, ACSM2A, ACSM2B, ACSM4, ACSM5, ACY1, ADA, ADH1A, ADK, AKR1C1, ALB, BCHE, BSG, CES1, CES2, CNDP2, CYP2C19, CYP2C8, CYP2C9, CYP2D6, CYP2E1, CYP3A4, GGT1, GGT3P, GGT5, GGT6, GGT7, GLYAT, GLYATL1, GLYATL2, GLYATL3, GMPS, GSTA1, GSTA2, GSTM1, GSTP1, GSTT1, GUK1, HPRT1, HSD11B1, HSD11B2, IMPDH1, IMPDH2, ITPA, MAPDA, NAT1, NAT2, NME1, NME2, NT5C2, NUDT15, PCK1, PNP, PON1, PON3, RAC1, SERPINA6, SLC16A1, SLC22A1, SLC22A2, SLC22A3, SLC22A7, SLC22A8, SLC28A2, SLC28A3, SLC29A1, SLC29A2, SLC29A3, SLCO1A2, SLCO1B1, SLCO1B3, SLCO2B1, SULT1A1, SULT1A3, SULT1A4, SULT1C4, SULT1E1, SULT2A1, TPMT, UGT1A1, UGT1A10, UGT1A3, UGT1A4, UGT1A5, UGT1A6, UGT1A7, UGT1A8, UGT1A9, UGT2A1, UGT2A2, UGT2A3, UGT2B10, UGT2B11, UGT2B15, UGT2B17, UGT2B28, UGT2B4, UGT2B7, UGT3A1, UGT3A2, VAV1, VAV2, VAV3, XDH